Compound: Scorpioidin
KEGG compound C09548

## Properties
Formula: C16H20O4
Exact mass: 276.1362
Mol weight: 276.33

## Classification
Phytochemical compounds > Terpenoids > Sesquiterpenoids (C15) > Germacrenes

## Cross-references
CAS: 76045-40-4
PubChem: 11739
ChEBI: 9060
KNApSAcK: C00003367
J-GLOBAL: J2.770.081K
